OptFlux repository model iCyj826: Retinol metabolism
Organism: an organism that the file does not name
1 reaction and 2 genes.
The model file names no subsystems; reactions are grouped by the subsystem or pathway that their identifiers have in BiGG, VMH, KEGG or MetaCyc, so a group may be only a fragment of its pathway.

reaction | equation | compartment | EC | gene rule | PMID
rxn01530: Retinol:NAD+ oxidoreductase | NAD + Retinol <=> NADH + H+ + Retinal | cytosol | 1.1.1.1 | (Cyan7822_1604) and (Cyan7822_3475) | -

Genes: Cyan7822_1604, Cyan7822_3475